SynGO synapse annotation of Hnrnpab
Organism: Mus musculus
Type: Gene Ontology causal activity model
Rationale: Immunogold localization of CBF-A (CArG-binding factor-A, gene:HNRNPAB) in EM sections of the hippocampal regions shows gold particles on both sides of excitatory synapses identified by prominent PSDs (Fig. 4E-H). Some gold particles seem to be associated with the postsynaptic membrane (4F,H), others are more remote.. Experimental description: Figure 4 legend: "IEM labeling of CBF-A in axons and synapses. Thin sections of adult mouse brain were immunostained with the anti-CBF-A antibody SAK22." M&M: "The guinea pig anti-CBF-A antibody SAK22 was designed against the peptide EEQPMETTGATEN located in the N terminus of both p37 and p42 CBF-A isoforms as previously described (Dean et al., 2002) and was purchased from Peptide Specialty Laboratories (Heidelberg, Germany)."
Gene products: Hnrnpab

Annotated activities:
1. activity of Hnrnpab [PMID 21471000]
   occurs in: postsynapse (part of glutamatergic synapse (part of hippocampal formation)) [PMID 21471000]